Cholic Acid
Danio rerio, Comparative Toxicogenomics Database, MeSH D019826

Effects on cell and tissue processes:
- [[chromic chloride results in increased abundance of Chromium] which affects bile acid metabolic process] which results in decreased abundance of Cholic Acid, in Embryo, Nonmammalian (PMID 36727205)
- [Cadmium affects metabolic process] which results in decreased abundance of Cholic Acid, in Intestines (PMID 39288879)
- [[Cadmium co-treated with [Polypropylenes results in increased abundance of Microplastics]] affects metabolic process] which results in decreased abundance of Cholic Acid, in Intestines (PMID 39288879)
- [[Cadmium co-treated with [Polyvinyl Chloride results in increased abundance of Microplastics]] affects metabolic process] which results in decreased abundance of Cholic Acid, in Intestines (PMID 39288879)
- [[Polyvinyl Chloride results in increased abundance of Microplastics] which affects metabolic process] which results in decreased abundance of Cholic Acid, in Intestines (PMID 39288879)
